Outer plexiform layers
Organism: Homo sapiens
Source: UniProt tissue, tissue

Members (3):
- ABLIM1, RCBTB1, SLC38A8